ophthalmic acid
Homo sapiens, Comparative Toxicogenomics Database, MeSH C016632

Effects on cell and tissue processes:
- [sodium arsenite affects amino acid metabolic process] which results in increased abundance of ophthalmic acid, in Hep G2 Cells (PMID 38734222)
